A biosynthetic gene cluster
Organism: Penicillium griseofulvum (NCBI taxon 5078)
Biosynthetic class: terpene
Locus: MK692947.1, positions 807-15633. Evidence linking the locus to the compound: Gene expression correlated with compound production; Knock-out studies
Annotation: completeness unknown, quality questionable.

Genes, in cluster order
- peniA (QDO73502.1; 372 aa, - strand): PeniA. predicted role: biosynthetic; domains Terpene_synth_C
- peniB (QDO73503.1; 531 aa, - strand): PeniB. predicted role: biosynthetic, additional; domains p450
- peniC (QDO73504.1; 614 aa, + strand): PeniC. predicted role: biosynthetic, additional; domains Pyr_redox_2
- peniD (QDO73505.1; 302 aa, - strand): PeniD. predicted role: biosynthetic, additional; domains PhyH
- peniE (QDO73506.1; 481 aa, + strand): PeniE
- peniF (QDO73507.1; 308 aa, + strand): PeniF. predicted role: biosynthetic, additional; domains PhyH

References: PMID 30908782

This cluster makes penifulvin A (MIBiG BGC0002557).

Compounds
- penifulvin A: SMILES C[C@@]12CC(=O)O[C@@H]3[C@@]14[C@@H](CC[C@H]4C(C2)(C)C)C(=O)O3; database ids npatlas:NPA013937